Organism: Mus musculus
Source: CellChatDB v2

Ligand -> receptor pairs (+ joins subunits):
1. Edn1 -> Ednra (secreted signaling; KEGG: mmu04080)
2. Edn2 -> Ednra (secreted signaling; KEGG: mmu04080)
3. Edn3 -> Ednra (secreted signaling; KEGG: mmu04080)
4. Edn1 -> Ednrb (secreted signaling; KEGG: mmu04080)
5. Edn2 -> Ednrb (secreted signaling; KEGG: mmu04080)
6. Edn3 -> Ednrb (secreted signaling; KEGG: mmu04080)

Ligand-side genes: Edn1 (Endothelin-1); Edn2 (Endothelin-2); Edn3 (Endothelin-3)
Receptor genes: Ednra (Endothelin-1 receptor); Ednrb (Endothelin receptor type B)

Signalling family: EDN signalling